vinclozolin
Gallus gallus, Comparative Toxicogenomics Database, MeSH C025643

Interactions in context:
- vinclozolin inhibits the reaction [[6-fluorotestosterone co-treated with Norgestrel] binds to and results in increased activity of AR protein] (PMID 33049310)
- vinclozolin binds to and results in increased activity of ESR1 protein (PMID 33049310)
